Plaa, phospholipase A2, activating protein (Rattus norvegicus)

Lipid-related gene in the LIPID MAPS Proteome Database (LMP012877). Gene ID 116645. UniProt P54319.

Synonyms: Plap; PLA2P;
Alternate names: phospholipase A-2-activating protein;
Map Location: 5q33
Summary: may play a role in phospholipase activation, production of prostaglandins, and regulation of inflammatory response [RGD, Feb 2006]
Function: Involved in the maintenance of ubiquitin levels
Similarity: Belongs to the WD repeat PLAP family
Similarity: Contains 1 PFU domain. {ECO:0000255 PROSITE- ProRule:PRU00727}.
Similarity: Contains 1 PUL domain. {ECO:0000255 PROSITE- ProRule:PRU00729}.
Similarity: Contains 6 ARM repeats
Similarity: Contains 7 WD repeats. {ECO:0000255 PROSITE- ProRule:PRU00221}.
Subunit: Interacts with ubiquitin. Interacts with VCP (By similarity)
KEGG pathways: Protein processing in endoplasmic reticulum
GO function: phospholipase A2 activator activity (IEA)
GO process: inflammatory response (IEA)
GO component: extracellular vesicular exosome (IEA)
Domains: PLAA family ubiquitin binding, PFU; PUL; WD40-repeat-containing domain; WD40/YVTN repeat-like-containing domain; WD40_repeat